EC 3.1.3.50: sorbitol-6-phosphatase (BRENDA)
Reaction: sorbitol 6-phosphate + H2O = sorbitol + phosphate
Class: Hydrolases > Acting on ester bonds > Phosphoric-monoester hydrolases
Synonyms: phosphatase, sorbitol 6-, sorbitol-6-phosphate phosphatase, HAD1, HAD2, YfbT, YniC
MetaCyc pathways: D-sorbitol biosynthesis I

Grant, C.R.; Rees, T.A. Sorbitol metabolism by apple seedlings (1981), Phytochemistry, 20, 1505-1511.
Organisms: Malus domestica
Protein: apple
Natural substrates and products: sorbitol 6-phosphate + H2O -> sorbitol + phosphate
Source tissue: leaf
Purification: partial

Zhou, R.; Cheng, L.; Wayne, R. Purification and characterization of sorbitol-6-phosphate phosphatase from apple leaves (2003), Plant Sci., 165, 227-232.
Organisms: Malus domestica
Substrates and products: D-sorbitol 6-phosphate + H2O -> D-sorbitol + phosphate (highly specific); no substrate: other phosphate esters than sorbitol-6-phosphate
Metals and ions: Mg2+ (required)
Inhibitors (-): fluoride; molybdate; phosphate; sorbitol (competitive); vanadate
Ki: 109 mM for D-sorbitol (pH 6.8, 30°C)
KM: 0.85 mM for D-sorbitol-6-phosphate (pH 6.8, 30°C)
Specific activity: 89.8 µmol/min/mg (pH 6.8, 30°C)
Source tissue: leaf
Subunits: monomer (1 * 61000, SDS-PAGE)
Molecular weight: 61000 Da (gel filtration)
pH optimum: 6.8

Oda, Y.; Iwami, M.; Sakurai, S. Membrane-bound sorbitol 6-phosphatase in fat body cells controls the dynamics of sorbitol 6-phosphate, a major hemolymph sugar in the silkworm (2005), Insect Biochem. Mol. Biol., 35, 1284-1292.
Organisms: Bombyx mori
Activators (+): 20-hydroxyecdysone
Localisation: membrane (association with)
Source tissue: fat body (low activity during feeding period, abrupt increase in activity during wandering, and decrease to low level after gut purge); hemolymph (of larva); larva (hemolymph from larva)
pH optimum: 5.5

Chin, T.; Ikeuchi, M. Detection of active sorbitol-6-phosphate phosphatase in the haloacid dehalogenase-like hydrolase superfamily (2018), J. Gen. Appl. Microbiol., 64, 248-252 .
Organisms: Escherichia coli
Substrates and products: D-sorbitol 6-phosphate + H2O -> D-sorbitol + phosphate
KM: 1.8 mM for D-sorbitol 6-phosphate (pH 7.0, 30°C); 3.9 mM for D-sorbitol 6-phosphate (pH 7.0, 30°C)
kcat: 21 s-1 for D-sorbitol 6-phosphate (pH 7.0, 30°C); 63 s-1 for D-sorbitol 6-phosphate (pH 7.0, 30°C)
kcat/KM: 12 mM-1 s-1 for D-sorbitol 6-phosphate (pH 7.0, 30°C); 16 mM-1 s-1 for D-sorbitol 6-phosphate (pH 7.0, 30°C)
Subunits: x * 24300, SDS-PAGE
Cloning: expression in Escherichia coli
Names used: HAD1; HAD2; YfbT; YniC